DNA-directed RNA polymerase III complex
Organism: Saccharomyces cerevisiae S288C
Source: CYC2008 curated catalogue

Subunits:
1. RET1
2. RPB10
3. RPB5
4. RPB8
5. RPC10
6. RPC11
7. RPC17
8. RPC19
9. RPC25
10. RPC31
11. RPC34
12. RPC37
13. RPC40
14. RPC53
15. RPC82
16. RPO26
17. RPO31

Method: Affinity Capture-Western
References: PMID 10066472